Enzyme: geraniol dehydrogenase (NAD+)
EC 1.1.1.347
Class: Oxidoreductases > Acting on the CH-OH group of donors > With NAD+ or NADP+ as acceptor
Systematic name: geraniol:NAD+ oxidoreductase
Also called: GeDH; geoA (gene name)

Reaction:
- geraniol + NAD+ = geranial + NADH + H+

Reactions in KEGG:
- Geraniol + NAD+ <=> Geranial + NADH + H+ (R10308)

Substrates:
- geraniol; NAD+

Products:
- geranial; NADH; H+

Pathways:
- Pinene, camphor and geraniol degradation (map00907)
- Microbial metabolism in diverse environments (map01120)

Comment:
- The enzyme from the bacterium Castellaniella defragrans is most active in vitro with perillyl alcohol [2]. The enzyme from the prune mite Carpoglyphus lactis also acts (more slowly) on farnesol but not on nerol [1].

Orthologs:
- geraniol dehydrogenase (NAD+) (geoA, K19653)

History:
- EC 1.1.1.347 created 2013

References:
- Noge K et al. Geraniol dehydrogenase, the key enzyme in biosynthesis of the alarm pheromone, from the astigmatid mite Carpoglyphus lactis (Acari: Carpoglyphidae). FEBS J 275:2807-17 (2008) PMID:18422649
- Luddeke F et al. Geraniol and geranial dehydrogenases induced in anaerobic monoterpene degradation by Castellaniella defragrans. Appl Environ Microbiol 78:2128-36 (2012) PMID:22286981
